Clec1b (MGI:MGI:1913287)
Organism: Mus musculus
Type: Gene Ontology causal activity model

Annotated activities:
- Clec1b acts causally upstream of or within cell surface receptor signaling pathway [author statement supported by traceable reference: PMID 10671229]
- Clec1b acts causally upstream of or within platelet formation [genetic interaction: PMID 23112346]
- Clec1b has transmembrane signaling receptor activity [sequence alignment: PMID 10671229]
Other statements:
- Clec1b (located in cell surface) [direct assay: PMID 28032533]
- Clec1b (located in plasma membrane) [direct assay: PMID 10671229]